MNXR168191: reaction in the MetaNetX namespace

Reaction: (5Z,8Z,11Z,14Z)-eicosatetraenoyl-CoA (MNXM1104493) + 1-octadecanoyl-sn-glycero-3-phosphate (MNXM734212) = 1-octadecanoyl-2-(5Z,8Z,11Z,14Z-eicosatetraenoyl)-sn-glycero-3-phosphate (MNXM66646) + CoA (MNXM727276)
Mass and charge balanced.
Compounds:
- (5Z,8Z,11Z,14Z)-eicosatetraenoyl-CoA (MNXM1104493; chebi:57368), C41H62N7O17P3S, charge -4, SMILES CCCCC/C=C\C/C=C\C/C=C\C/C=C\CCCC(=O)SCCNC(=O)CCNC(=O)[C@H](O)C(C)(C)COP(=O)([O-])OP(=O)([O-])OC[C@H]1O[C@@H](N2C=NC3=C2N=CN=C3N)[C@H](O)[C@@H]1OP(=O)([O-])[O-]
- 1-octadecanoyl-sn-glycero-3-phosphate (MNXM734212; chebi:74565), C21H41O7P, charge -2, SMILES CCCCCCCCCCCCCCCCCC(=O)OC[C@@H](O)COP(=O)([O-])[O-]
- 1-octadecanoyl-2-(5Z,8Z,11Z,14Z-eicosatetraenoyl)-sn-glycero-3-phosphate (MNXM66646; chebi:77091), C41H71O8P, charge -2, SMILES CCCCC/C=C\C/C=C\C/C=C\C/C=C\CCCC(=O)O[C@H](COC(=O)CCCCCCCCCCCCCCCCC)COP(=O)([O-])[O-]
- CoA (MNXM727276; chebi:57287), C21H32N7O16P3S, charge -4, SMILES CC(C)(COP(=O)([O-])OP(=O)([O-])OC[C@H]1O[C@@H](N2C=NC3=C2N=CN=C3N)[C@H](O)[C@@H]1OP(=O)([O-])[O-])[C@@H](O)C(=O)NCCC(=O)NCCS

The same reaction in each source database:
- Rhea 42588: 1-octadecanoyl-sn-glycero-3-phosphate + (5Z,8Z,11Z,14Z)-eicosatetraenoyl-CoA = 1-octadecanoyl-2-(5Z,8Z,11Z,14Z-eicosatetraenoyl)-sn-glycero-3-phosphate + CoA
